DECR1 (Homo sapiens): relations recorded in HumanCyc
The pairs below are inferred automatically from reactions and complexes. Any citations are for those, not for the pair itself.

DECR1 controls consumption of trans-3-enoyl-CoA; trans-dec-2-enoyl-CoA(4-).
DECR1 controls production of (2E,4Z)-deca-2,4-dienoyl-CoA(4-).